Pathway figure: Identifying Predictors of Taxane-Induced Peripheral Neuropathy Using Mass Spectrometry-Based Proteomics Technology
Paper: Identifying Predictors of Taxane-Induced Peripheral Neuropathy Using Mass Spectrometry-Based Proteomics Technology. Emily I. Chen, et al. PLoS One. 2015;10(12):e0145816. PMC4692419, F4
Possible Homo sapiens genes, matched automatically to the figure's text: ATM, CAMLG, CALM2, CALM3, CALM1

Caption: (A). Top 10 canonical pathways emerged after IPA core analysis. Threshold indicates the minimal significance level [scored as–log (B-H p-value) from Benjamini-Hochberg procedure for multiple testing correction]. (B). Overlapping canonical pathways that were significantly enriched in this dataset. B-H p-value was listed below each pathway. (C). Network #1 from significantly enriched canonical pathways displaying proteins involved in the network. Proteins identified in the network were colored in red. Blue lines connected interacting proteins in the Coagulation System. (D). Network #1 from significantly enriched canonical pathways displaying proteins involved in the network. Proteins identified in the network were colored in red. Blue lines connected interacting proteins in the Acute Phase Response Signaling. (E). Network #2 from significantly enriched canonical pathways displaying proteins involved in the network. Proteins identified in the network were colored in red. Blue lines connected interacting proteins in the Acute Phase Response Signaling. (F). Network #2 from significantly enriched canonical pathways displaying proteins involved in the network. Proteins identified in the network were colored in red. Blue lines connected interacting proteins in the IL-12 signaling and production in macrophages. Significantly different proteins (q<0.2) were marked by *.
